# Bacillus phage L-alanyl-D-glutamate peptidase
KEGG ortholog K26828
